Organism: Homo sapiens
Source: PhosphoSitePlus kinase-substrate dataset
Notation: residue and position, then seven residues on each side, with modifiable residues in lower case

Substrates (1):
- TP53 (tumor protein p53): S20 PLsQEtFsDLWkLLP in P53_TAD (in vitro)

Kinase: STK17A (serine/threonine kinase 17a)
